Serotonin receptor agonists/antagonists
KEGG reference pathway map07211
Class: Pathway map

Compounds
* Serotonin (C00780)

References
* Sano T et al. [Medicinal Chemistry, an Introduction (7th ed)] (In Japanese) Nankodo (2002)
* Fukai S. [New Drugs Today (6th ed)] (In Japanese) Jiho (1995)
* Noguchi S and Hibino S (eds). [Medicinal Chemistry: Bridge Between Biology (3rd ed)] (In Japanese) Hirokawa (2002)
* Katori S. [Standard Pharmacology (6th ed)] (In Japanese) Igaku shoin
* Kii Y et al. Effects of 5-HT(4) receptor agonists, cisapride and mosapride citrate on electrocardiogram in anaesthetized rats and guinea-pigs and conscious cats. Pharmacol Toxicol 89:96-103 (2001) doi:10.1034/j.1600-0773.2001.d01-142.x
* PubMed ids linked to this entry: 11555327
